usp8 (ZFIN:ZDB-GENE-030131-1949)
Organism: Danio rerio
Type: Gene Ontology causal activity model

Annotated activities:
- usp8 acts causally upstream of or within regulation of cilium assembly [mutant phenotype: PMID 29472535]